Caption: Overview of auxin pathways and their expression profiles and content of indole-3-acetic acid (IAA) in different graft combinations. The value of log2(readcount) + 2 was represented using the depth of color, with sea-green representing high expression and orange representing low expression. Note: AUX1 represent auxin resistant 1; TIR1 represent transport inhibitor response l; AUX/IAA represent auxin/indole acetic acid; ARF represent auxin response factors; GH3 represent gretchen hagen 3; SAUR represent small auxin upregulated RNA; Arrows with solid and dashed lines represent the related pathway and the abbreviated pathway, respectively.
Paper: Dissection of the Mechanism for Compatible and Incompatible Graft Combinations of Citrus grandis (L.) Osbeck (‘Hongmian Miyou’). Wen He, et al. Int J Mol Sci. 2018 Feb;19(2):505. PMC5855727, F5
Pathway figure: Overview of auxin pathways and their expression profiles and content of indole-3-acetic acid (IAA) in different graft combinations
